6-phosphofructo-2-kinase/fructose-2,6-biphosphatase 3 (gene PFKFB3, UniProt Q28901, BMDBP00155)

Organism: Bos taurus
Type: enzyme
EC: 2.7.1.105, 3.1.3.46
General function: Carbohydrate transport and metabolism
Specific function: Synthesis and degradation of fructose 2,6-bisphosphate.

Associated metabolites
Fructose 6-phosphate; D-Fructose 2,6-bisphosphate; ADP; Phosphate